SynGO synapse annotation of Dcc
GO-CAM causal activity model. Organism: Mus musculus.
Rationale: Figure 5: Impaired LTP but Intact LTD in DCCf/f,cre+ Mice. Floxed DCC mice crossed to CamKII-Cre mice show impaired LTP at CA3-CA1 synapses. Figure 6: Enhancing NMDAR function either by decreasing extracellular levels of Mg2+ or by pharmacologically activating Src completely rescued LTP in DCCf/f,cre+ mice. Authors conclude that DCC activation of Src is required for the induction of NMDAR-dependent LTP.. Experimental description: Methods: Floxed DCC mice were generated as previously described (Krimpenfort et al., 2012
Gene products: Dcc

Annotated activities:
1. activity of Dcc [field potential recording, knockout: PMID 23291093]
   part of: postsynaptic modulation of chemical synaptic transmission (occurs in Schaffer collateral - CA1 synapse) [PMID 23291093]